Automatic matches of the figure's words to Homo sapiens gene names (unchecked): AR, EGFR, SRC

Caption: Testosterone regulates the sertoli cell function via two pathways: (1) the classical signaling pathway: testosterone diffuses by the plasma membrane and binds with the androgen receptors undergo conformational changes for activation which allowing to release HSPs (heat shock proteins) presents in the cytoplasm. After activation of cascades the androgen receptors translocate to the nucleus and binds to the specific DNA sequences androgen response elements (AREs;) and facilitates the recruitment of co-activator or co-repressor proteins which could alter the cellular functions (2). The non-classical pathways: Testosterone interacts with GPCR (G coupled G-protein coupled receptor) in the plasma membrane and activates the PLC (Phospholipase C) to cleave PIP into IP. (3) In the non-classical pathways: Testosterone binds and interact the with androgen receptors to activates Src, which activates the EGF receptors and MAPK cascade via Ras and sequentially phosphorylates and activates the RAF, MEK and ERK, resulted phosphorylates CREB on ser 133 and regulates the gene expression. Created with BioRender.com (Accessed October 2023)
Paper: MAPKs signaling is obligatory for male reproductive function in a development-specific manner. Lokesh Kumar, et al. Front Reprod Health. 2024;6(NA). PMC10885697, F2
Pathway figure: MAPKs signaling is obligatory for male reproductive function in a development-specific manner
